MNXR170922: reaction in the MetaNetX namespace

Reaction: reduced [NADH--hemoprotein reductase] (MNXM1090992) + 3-methoxycatechol (MNXM166195) + O2 (MNXM735438) = oxidized [NADH--hemoprotein reductase] (MNXM1090993) + formaldehyde (MNXM1364673) + 1,2,3-trihydroxybenzene (MNXM1775) + H2O (WATER)
Not balanced or not checked.

The same reaction in each source database:
- Rhea 57432: 3-methoxycatechol + reduced [NADH--hemoprotein reductase] + O2 = 1,2,3-trihydroxybenzene + oxidized [NADH--hemoprotein reductase] + formaldehyde + H2O + H(+)
